Glucuronide carrier protein (uidB, UniProt P0CE45); also called Glucuronide permease

Organism: Escherichia coli K-12 MG1655
Location: Cell inner membrane; Multi-pass membrane protein
General function: Involved in transporter activity
Specific function: Responsible for the transport of glucuronide into the cell energized by the proton motive force (probably by symport). Import is enhanced by uidC (gusC, AC Q47706)

Pathways
hexuronide and hexuronate degradation (PW000834)

Metabolites
Bilirubin diglucuronide

Gene Ontology
Component: cell part; membrane
Function: transporter activity
Process: cation transport; establishment of localization; ion transport; monovalent inorganic cation transport; sodium ion transport; transmembrane transport; transport

References
PMID 3534890, PMID 15774881